Pathway figure: Proposed model for exercise-induced changes in EC metabolism promoting angiogenesis
Paper: Metabolic regulation of exercise-induced angiogenesis. Tatiane Gorski, et al. Vasc Biol. 2019;1(1):H1-H8. PMC7439921, F2

Caption: Proposed model for exercise-induced changes in EC metabolism promoting angiogenesis. (Panel A) ECs are highly glycolytic and produce 85% of their energy glycolytically. Mitochondria do not significantly contribute to energy production but rather maintain NAD+/NADH balance. (Panel B) During exercise, increased CGL activity leads to H2S generation. CGL-derived H2S downregulates endothelial OXPHOS by inhibiting complex IV activity. This leads to increased glucose uptake, glycolysis and pentose phosphate pathway flux in an AMPK-dependent fashion. In addition, exercise-induced angiogenesis requires adequate activation of SIRT1, at least partially because endothelial SIRT1 is required for VEGF-mediated angiogenesis. SIRT1 also controls EC function by inhibiting Notch (NICD indicates active Notch) and via inactivating FOXO1 (forkhead box O1, not shown). 3PG, glyceraldehyde 3-phosphate; AMPK, 5′ adenosine monophosphate-activated protein kinase; CGL, cystathionine γ-lyase; G6P, glucose 6-phosphate; NAD, nicotinamide adenine dinucleotide; NICD, Notch intracellular domain; OXPHOS, oxidative phosphorylation; PPP, pentose phosphate pathway; Pyr, pyruvate; ROS, reactive oxygen species; SIRT1, Sirtuin 1; VEGF, vascular endothelial growth factor; VEGFR2, vascular endothelial growth factor receptor 2.
